CMTM7 (Homo sapiens): relations recorded in Comparative Toxicogenomics Database
Pathway Commons computed the links between genes from records about chemicals. Many just mean that two genes share a chemical or a treatment in the cited papers.

CMTM7 has its expression controlled by NOG [PMID 27188386]; PPARA [PMID 19710929].
CMTM7 is affected by 17beta-estradiol [PMID 22574217, 23019147]; 2,2',4,4'-Tetrabromodiphenyl ether [PMID 33969458]; 3,3',5,5'-tetrabromobisphenol A [PMID 33969458]; Arsenic [PMID 32525701]; Copper [PMID 20971185]; N(alpha)-methyl-L-tryptophan [PMID 31054353]; Octicizer [PMID 33969458]; all-trans-retinoic acid [PMID 23724009]; amiodarone [PMID 19774075]; atrazine [PMID 22378314]; avobenzone [PMID 31016361]; benzo[a]pyrene [PMID 20064835]; carcinogenic agent [PMID 22269147]; cisplatin [PMID 27392435]; cobalt dichloride [PMID 19320972]; crotonaldehyde [PMID 20471460]; dorsomorphin [PMID 27188386]; doxorubicin [PMID 29803840]; fulvestrant [PMID 31601247]; genistein [PMID 23019147]; ketoconazole [PMID 36621641]; lead(0) [PMID 31636367]; methyl methanesulfonate [PMID 23649840]; nickel atom [PMID 24768652, 25583101]; pirinixic acid [PMID 19710929].
CMTM7 is affected by quercetin [PMID 21632981]; temozolomide [PMID 31758290]; trichostatin A [PMID 24935251, 26272509, 27188386]; tunicamycin [PMID 22378314]; valproic acid [PMID 24935251, 25979313, 26272509, 27188386].